A lipid-related gene of Arabidopsis thaliana (LIPID MAPS Proteome Database).

EC Number: 2.3.1.225
Catalytic Activity: Palmitoyl-CoA + [protein]-L-cysteine = [protein]-S-palmitoyl-L-cysteine + CoA.
Function: Palmitoyl acyltransferase. {ECO:0000250}.
Similarity: Belongs to the DHHC palmitoyltransferase family. {ECO:0000305}.
Similarity: Contains 1 DHHC-type zinc finger. {ECO:0000255 PROSITE-ProRule:PRU00067}.
Similarity: Contains 6 ANK repeats. {ECO:0000255 PROSITE- ProRule:PRU00023}.
Subcellular Location: Golgi apparatus membrane {ECO:0000305}; Multi-pass membrane protein {ECO:0000305}.
Tissue Specificity: Expressed in roots, shoots, flowers and pollen. {ECO:0000269 PubMed:22968831}.
GO function: protein-cysteine S-palmitoyltransferase activity (IEA); zinc ion binding (IEA)
GO component: Golgi apparatus (IDA); integral component of membrane (IEA)
Domains: Ankyrin repeat; Ankyrin repeat-containing domain; Zinc finger, DHHC-type, palmitoyltransferase

Together, these records describe AT2G14255, Ankyrin repeat family protein with DHHC zinc finger domain (Arabidopsis thaliana).